TNFSF11: innate immunity interactions
Curated in InnateDB. Organism: Homo sapiens.

ADAM33 cleaves TNFSF11 (cleavage reaction; TNFSF11 as enzyme, ADAM33 as enzyme; TNFSF11 DNA). protease assay, PMID 14676211
NFATC3 transcriptionally up-regulates TNFSF11 (transcriptional regulation; TNFSF11 DNA). chromatin immunoprecipitation assay, oral squamous cell carcinoma cell line, PMID 19671684